Pathway figure: A schematic pathway for the synthesis of N-(p-coumaroyl) phenethylamine and N-(p-coumaroyl) tyramine in Escherichia coli
Paper: Bacterial synthesis of N-hydroxycinnamoyl phenethylamines and tyramines. Geun Young Sim, et al. Microb Cell Fact. 2015;14:162. PMC4603808, F1

Caption: A schematic pathway for the synthesis of N-(p-coumaroyl) phenethylamine and N-(p-coumaroyl) tyramine in Escherichia coli. ppsA phosphoenolpyruvate synthetase, tktA transketolase, tyrR phenylalanine DNA-binding transcription repressor, aroG deoxyphosphoheptonate aldolase, tyrA prephenate dehydrogenase, pheA prephenate dehydratase, tyrB phenylalanine aminotransferase, TAL tyrosine amino lyase, 4CL 4-coumaroyl-CoA ligase, TDC tyrosine decarboxylase, PDC phenylalanine decarboxylase, THT tyramine N-hydroxycinnamoyl transferase, SHT phenethylamine N-hydroxycinnamoyl transferase. Tyrosine inhibits tyrR and tyrA while phenylalanine inhibits pheA. PDC, TDC, TAL, SHT, and THT were introduced into E. coli to synthesize N-(p-coumaroyl) phenethylamine and N-(p-coumaroyl) tyramine
